Phosphatidyl-N-dimethylethanolamine (cpd12514) in ModelSEED biochemistry

formula C9H16NO8PR2, charge 0, mass 299.0; SMILES *C(=O)OCC(COP(=O)([O-])OCC[NH+](C)C)OC(*)=O

KEGG C04308; BiGG ptd2meeta_SC

Formed in:
- S-Adenosyl-L-methionine + Phosphatidyl-N-methylethanolamine <=> S-Adenosyl-homocysteine + H+ + Phosphatidyl-N-dimethylethanolamine (rxn06376, EC 2.1.1.71)
- S-Adenosyl-L-methionine + 0.01 Phosphatidyl-N-methylethanolamine <=> S-Adenosyl-homocysteine + 0.01 Phosphatidyl-N-dimethylethanolamine (rxn09545)
- Phosphatidyl-N-dimethylethanolamine [inside] <=> Phosphatidyl-N-dimethylethanolamine [outside] (rxn33048)
- 1,2-Diacyl-sn-glycerol + CDP-N-dimethylethanolamine <=> CMP + H+ + Phosphatidyl-N-dimethylethanolamine (rxn33282, EC 2.7.8.-)
Consumed in:
- S-Adenosyl-L-methionine + Phosphatidyl-N-dimethylethanolamine <=> S-Adenosyl-homocysteine + H+ + Lecithin (rxn05970, EC 2.1.1.71)
- S-Adenosyl-L-methionine + 0.01 Phosphatidyl-N-dimethylethanolamine <=> S-Adenosyl-homocysteine + 0.01 Lecithin (rxn09535)